A compound

[Properties]
  Formula: C21H25ClN2O3
  Exact mass: 388.1554
  Mol weight: 388.89

The compound described above: Cetirizine
KEGG compound C07778

[Comment]
  Same as: D07662

[Cross-references]
  CAS: 83881-51-0
  PubChem: 9980
  ChEBI: 3561
  NIKKAJI: J23.322F
